L-lysine biosynthesis via DAP pathway in Flavobacterium psychrophilum (strain ATCC 49511 / DSM 21280 / CIP 103535 / JIP02/86)

Class: Amino-acid biosynthesis

Sub-pathway: (S)-tetrahydrodipicolinate from L-aspartate
Step 3 of 4: 4-hydroxy-tetrahydrodipicolinate synthase, gene dapA (FP1836), UniProt A6H0M8, EC 4.3.3.7
  L-aspartate 4-semialdehyde + pyruvate = (2S,4S)-4-hydroxy-2,3,4,5-tetrahydrodipicolinate + H2O + H(+) [RHEA:34171]
  Location: Cytoplasm
  Evidence for the pathway: by sequence model

Sub-pathway: DL-2,6-diaminopimelate from LL-2,6-diaminopimelate
Step 1 of 1: Diaminopimelate epimerase, gene dapF (FP1215), UniProt A6GYX5, EC 5.1.1.7
  (2S,6S)-2,6-diaminopimelate = meso-2,6-diaminopimelate [RHEA:15393]
  Location: Cytoplasm
  Evidence for the pathway: by sequence model
